Regulated entity: phosphatidic acid
Type: small molecule
Organism: Homo sapiens
Identifier: CHEBI:16337

Curated causal relations that act on it:
1. AGPAT3 (1-acyl-sn-glycerol-3-phosphate acyltransferase gamma) up-regulates phosphatidic acid (small molecule) by chemical modification.
  Evidence (PMID 12401205; Homo sapiens): Pa can be generated by the acylation of lyso-pa by lyso-pa acyl transferases
2. AGPAT4 (1-acyl-sn-glycerol-3-phosphate acyltransferase delta) up-regulates phosphatidic acid (small molecule) by chemical modification.
  Evidence (PMID 21173190; Homo sapiens): The enzyme 1-acylglycerol-3-phosphate-O-acyltransferase (AGPAT) converts lysophosphatidic acid (LPA) to phosphatidic acid (PA).
3. AGPAT5 (1-acyl-sn-glycerol-3-phosphate acyltransferase epsilon) up-regulates phosphatidic acid (small molecule) by chemical modification.
  Evidence (PMID 21173190; Homo sapiens): The enzyme 1-acylglycerol-3-phosphate-O-acyltransferase (AGPAT) converts lysophosphatidic acid (LPA) to phosphatidic acid (PA).
4. PLD1 (Phospholipase D1) up-regulates phosphatidic acid (small molecule) by chemical modification.
  Evidence (PMID 9873061; Homo sapiens): The primary known function of phospholipase d (pld) is to generate phosphatidic acid (pa) via the hydrolysis of phosphatidylcholine. . phospholipase d (pld) hydrolyzes phospholipids to generate phosphatidic acid (pa).
5. 1-acyl-sn-glycerol 3-phosphate(2-) (small molecule) up-regulates the quantity of phosphatidic acid (small molecule) as its precursor.
  Evidence (PMID 21173190; Homo sapiens): The enzyme 1-acylglycerol-3-phosphate-O-acyltransferase (AGPAT) converts lysophosphatidic acid (LPA) to phosphatidic acid (PA).
6. CDS1 (Phosphatidate cytidylyltransferase 1) down-regulates the quantity of phosphatidic acid (small molecule) by chemical modification.
  Evidence (PMID 25375833; Homo sapiens): CDP-diacylglycerol synthases (CDS) are critical enzymes that catalyze the formation of CDP-diacylglycerol (CDP-DAG) from phosphatidic acid (PA).
7. CDS2 (Phosphatidate cytidylyltransferase 2) down-regulates the quantity of phosphatidic acid (small molecule) by chemical modification.
  Evidence (PMID 25375833; Homo sapiens): CDP-diacylglycerol synthases (CDS) are critical enzymes that catalyze the formation of CDP-diacylglycerol (CDP-DAG) from phosphatidic acid (PA).
8. DDHD1 (Phospholipase DDHD1) down-regulates the quantity of phosphatidic acid (small molecule) by chemical modification.
  Evidence (PMID 22922100; Homo sapiens): Members of the intracellular phospholipase A1 family of proteins have been implicated in organelle biogenesis and membrane trafficking. The mammalian family comprises three members: phosphatidic acid-preferring phospholipase A1 (PA-PIA1)/DDHD1, p125/Sec23ip and KIAA0725p/DDHD2, all of which have a DDHD domain.
9. DDHD2 (Triacylglycerol hydrolase DDHD2) down-regulates the quantity of phosphatidic acid (small molecule) by chemical modification.
  Evidence (PMID 22922100; Homo sapiens): Members of the intracellular phospholipase A1 family of proteins have been implicated in organelle biogenesis and membrane trafficking. The mammalian family comprises three members: phosphatidic acid-preferring phospholipase A1 (PA-PIA1)/DDHD1, p125/Sec23ip and KIAA0725p/DDHD2, all of which have a DDHD domain.
10. SEC23IP (SEC23-interacting protein) down-regulates the quantity of phosphatidic acid (small molecule) by chemical modification.
  Evidence (PMID 22922100; Homo sapiens): Members of the intracellular phospholipase A1 family of proteins have been implicated in organelle biogenesis and membrane trafficking. The mammalian family comprises three members: phosphatidic acid-preferring phospholipase A1 (PA-PIA1)/DDHD1, p125/Sec23ip and KIAA0725p/DDHD2, all of which have a DDHD domain.